Reaction: H(+) + (-)-medicarpin + NADPH = NADP(+) + (-)-vestitol
Mass and charge balanced.
Compounds:
- H(+) (MNXM1; mnx:PROTON), H, charge 1, SMILES [H+]
- (-)-medicarpin (MNXM731364; chebi:100), C16H14O4, charge 0, SMILES COC1=CC=C2C(=C1)O[C@H]1C3=C(C=C(O)C=C3)OC[C@@H]21
- NADPH (MNXM738702; chebi:57783), C21H26N7O17P3, charge -4, SMILES NC(=O)C1=CN([C@@H]2O[C@H](COP(=O)([O-])OP(=O)([O-])OC[C@H]3O[C@@H](N4C=NC5=C4N=CN=C5N)[C@H](OP(=O)([O-])[O-])[C@@H]3O)[C@@H](O)[C@H]2O)C=CC1
- NADP(+) (MNXM5; chebi:58349), C21H25N7O17P3, charge -3, SMILES NC(=O)C1=CC=C[N+]([C@@H]2O[C@H](COP(=O)([O-])OP(=O)([O-])OC[C@H]3O[C@@H](N4C=NC5=C4N=CN=C5N)[C@H](OP(=O)([O-])[O-])[C@@H]3O)[C@@H](O)[C@H]2O)=C1
- (-)-vestitol (MNXM739702; chebi:80392), C16H16O4, charge 0, SMILES COC1=CC(O)=C([C@@H]2COC3=CC(O)=CC=C3C2)C=C1

The same reaction in each source database:
- KEGG: Medicarpin + NADPH + H+ <=> (-)-Vestitol + NADP+
- MetaCyc: (-)-medicarpin + NADPH + H+ => 7,2'-dihydroxy-4'-methoxyisoflavan + NADP+
- ModelSEED: NADPH + H+ + (-)-Medicarpin = NADP + (-)-Vestitol

Names: medicarpin reductase
EC numbers: 1.1.1; 1.23.1.-
Source identifiers: KEGG R07739, MetaCyc RXN-16255, ModelSEED rxn39853
MetaNetX MNXR152486
